Pathway figure: Common Bean V Gene Encodes Flavonoid 3′5′ Hydroxylase: A Major Mutational Target for Flavonoid Diversity in Angiosperms
Paper: The Common Bean V Gene Encodes Flavonoid 3′5′ Hydroxylase: A Major Mutational Target for Flavonoid Diversity in Angiosperms. Phillip E. McClean, et al. Front Plant Sci. 2022;13:869582. PMC9009181, F1

Caption: The flavonoid biosynthetic pathway. The enzyme abbreviations [followed by the Arabidopsis gene symbols, beginning with tt = transparent testa]: CHS, chalcone synthase; CHI, chalcone isomerase; F3H, flavanone 3-hydroxylase; F3′H, flavonoid 3′-hydroxylase; F3′5′H, flavonoid 3′5′-hydroxylase; DFR, dihydroflavonol 4-reductase; ANS, anthocyanidin synthase; UGT78D2, flavonol-3-O-glucosyltansferase; FLS, flavonol synthase. The methylated derivatives of cyanidin (peonidin) and delphinidin (petunidin and malvidin) are not shown.
